Complement system
Review: Complement and its regulatory proteins in kidney diseases. Allison M Lesher, et al. Nephrology (Carlton). ;15(7):663-675. PMC4030405, F1

Overview of the complement system. Activation can be initiated by one of three pathways: classical (CP), mannose-binding lectin (MBL) or alternative (AP). C3 convertases cleave C3 into C3a and C3b. C3b (and further cleavage products) can act as opsonins; C3b also forms additional C3 convertase or C5 convertases, which cleave C5 into C5a and C5b. C5b initiates the terminal complement pathway involving C6, C7, C8 and C9 to form the membrane attack complex (MAC) to cause lysis. C3a and C5a fragments are potent anaphylatoxins that cause inflammation and recruit immune cells to site of injury.

Text mining of the figure suggests these Homo sapiens genes: CP, C1S, C1R, C2, C3, C5, C6, C9, C7
Text mining of the figure suggests these Mus musculus genes: Cp, ap, cir, C2, C3, C6, C9, C7
